Organism: Escherichia coli O7:K1 (strain IAI39 / ExPEC)

Sub-pathway: D-glycero-alpha-D-manno-heptose 7-phosphate and D-glycero-beta-D-manno-heptose 7-phosphate from sedoheptulose 7-phosphate
Step 1 of 1: Phosphoheptose isomerase, gene gmhA (ECIAI39_0430), UniProt B7NKV9, EC 5.3.1.28
  2 D-sedoheptulose 7-phosphate = D-glycero-alpha-D-manno-heptose 7-phosphate + D-glycero-beta-D-manno-heptose 7-phosphate [RHEA:27489]
  Cofactors: Zn(2+)
  Location: Cytoplasm
  Evidence for the pathway: by sequence model

Pathway: D-glycero-D-manno-heptose 7-phosphate biosynthesis (carbohydrate biosynthesis) in Escherichia coli O7:K1 (strain IAI39 / ExPEC).
